Organism: Homo sapiens
EC: 1.1.1.1, 1.1.1.90
Location: Cytoplasm
General function: Involved in zinc ion binding
Domains: ADH_zinc_N (PF00107), ADH_N (PF08240)

## Reactions
An alcohol + NAD = an aldehyde or ketone + NADH (experimental data)
Primary alcohol + NAD = Aldehyde + NADH+Hydrogen Ion (experimental data; R00623)
reaction R00754 (experimental data)
reaction R02124 (experimental data)
reaction R04880 (experimental data)
reaction R07105 (experimental data)
reaction R08281 (experimental data)
reaction R08306 (experimental data)
reaction R08310 (experimental data)

## Associated metabolites
NAD; NADH; Ethanol (PMID 21329681, 21166830, 19618839, 18688716); Choline; Glycerol; NADP; NADPH; Vitamin A; 3,4-Dihydroxyphenylglycol; Acetaldehyde; Betaine aldehyde; Zinc; Retinal; Water; 9-cis-Retinal; 3,4-Dihydroxymandelaldehyde; 3a,7a-Dihydroxy-5b-cholestan-26-al; Fomepizole (PMID 11391066, 19458366, 16871118, 16946442); 2-Ethoxyethanol (PMID 17139284, 17016423, 10592235); Cholic acid (PMID 10592235); 1-Piperidinecarboxaldehyde (PMID 17139284, 17016423, 10592235); Hydrogen Ion; Chloral hydrate; 2,2,2-Trichloroethanol; Aldophosphamide; Alcophosphamide; 2-Phenyl-1,3-propanediol monocarbamate; 3-Carbamoyl-2-phenylpropionaldehyde; 4-Hydroxy-5-phenyltetrahydro-1,3-oxazin-2-one; 5-Phenyl-1,3-oxazinane-2,4-dione

## Pathways
Chemical carcinogenesis - DNA adducts (map05204); Drug metabolism - cytochrome P450 (map00982); fatty acid metabolism; Glycolysis / Gluconeogenesis (map00010); Metabolism of xenobiotics by cytochrome P450 (map00980); Retinol metabolism (map00830); Tyrosine metabolism (map00350)

## Gene Ontology
Biological process: xenobiotic metabolic process; ethanol oxidation
Cellular component: cytosol
Function: oxidoreductase activity; cation binding; metal ion binding; binding; catalytic activity; transition metal ion binding; zinc ion binding; ion binding
Molecular function: alcohol dehydrogenase (NAD) activity; zinc ion binding; nucleotide binding; metal ion binding
Process: metabolic process; oxidation reduction

## References
PMID 15815621, PMID 15489334, PMID 2935875, PMID 11274460, PMID 15449945, PMID 3758060, PMID 1524834, PMID 6391921

Protein: Alcohol dehydrogenase 1C (gene ADH1C, UniProt P00326, HMDBP00786, locus 4q23); also called Alcohol dehydrogenase subunit gamma